Pathway figure: TLR5-dependent NFKB pathway, induced by extracellular flagellin, and the NLRC4/NAIP5-dependent inflammasome pathway, activated by cytosolic flagellin
Paper: Flagellin as a Versatile Adjuvant Platform: Genetic Fusion Approaches for Next-Generation Vaccines. Eugenia S. Mardanova, et al. Int J Mol Sci. 2025 Nov;26(21). PMC12610479, F1
Candidate Homo sapiens genes, from OCR of the figure and alias matching: TLR5, MYD88, NLRC4

Caption: The TLR5-dependent NF-κB pathway, induced by extracellular flagellin, and the NLRC4/NAIP5-dependent inflammasome pathway, activated by cytosolic flagellin. MyD88, Myeloid Differentiation primary response 88 protein; NF-κB, Nuclear Factor kappa-light-chain-enhancer of activated B cells; TNFα, Tumor Necrosis Factor alpha; IL, interleukins; NAIP5, NLR family, neuronal apoptosis inhibitory protein 5; NLRC4, NLR family CARD-containing protein 4; ASC, apoptosis-associated speck-like protein containing a CARD (Caspase Activation and Recruitment Domain)
